4alpha-hydroxymethyl-stigmasta-7,24(241)-dien-3beta-ol (cpd23633) in ModelSEED biochemistry

formula C30H50O2, charge 0, mass 442.0; SMILES C/C=C(/CC[C@@H](C)[C@H]1CC[C@H]2C3=CC[C@H]4[C@H](CO)[C@@H](O)CC[C@]4(C)[C@H]3CC[C@]12C)C(C)C; InChIKey NUAGPLGAOGOSCQ-BBJFWFDQSA-N

Synonyms: (24Z)-4alpha-(hydroxymethyl)-5alpha-stigmasta-7,24(28)-dien-3beta-ol; (24Z)-4alpha-hydroxymethyl-stigmasta-7,24(241)-dien-3beta-ol; (3beta,4alpha,5alpha,24Z)-4-(hydroxymethyl)stigmasta-7,24(28)-dien-3-ol; 4alpha-hydroxymethyl-stigmasta-7,24(24(1))-dien-3beta-ol

MetaCyc CPD-12911; ChEBI 142928

Formed in:
- NADH + O2 + H+ + 24-Ethylidene lophenol + FERRICYTOCHROME-B5 <=> H2O + NAD + 4alpha-hydroxymethyl-stigmasta-7,24(241)-dien-3beta-ol + FERROCYTOCHROME-B5 (rxn22246, EC 1.14.13.-)
- O2 + 2 H+ + 24-Ethylidene lophenol + 2 FERROCYTOCHROME-B5 <=> H2O + 4alpha-hydroxymethyl-stigmasta-7,24(241)-dien-3beta-ol + 2 FERRICYTOCHROME-B5 (rxn44772)
- O2 + 2 H+ + 24-Ethylidene lophenol + 2 Fe(II)-[cytochrome b5] <=> H2O + 4alpha-hydroxymethyl-stigmasta-7,24(241)-dien-3beta-ol + 2 Fe(III)-[cytochrome b5] (rxn54595)
Consumed in:
- NADH + O2 + H+ + 4alpha-hydroxymethyl-stigmasta-7,24(241)-dien-3beta-ol + FERRICYTOCHROME-B5 <=> 2 H2O + NAD + 4alpha-formyl-stigmasta-7,24(241)-dien-3beta-ol + FERROCYTOCHROME-B5 (rxn22247, EC 1.14.13.-)
- O2 + 2 H+ + 4alpha-hydroxymethyl-stigmasta-7,24(241)-dien-3beta-ol + 2 FERROCYTOCHROME-B5 <=> 2 H2O + 4alpha-formyl-stigmasta-7,24(241)-dien-3beta-ol + 2 FERRICYTOCHROME-B5 (rxn47499)
- O2 + 2 H+ + 4alpha-hydroxymethyl-stigmasta-7,24(241)-dien-3beta-ol + 2 Fe(II)-[cytochrome b5] <=> 2 H2O + 4alpha-formyl-stigmasta-7,24(241)-dien-3beta-ol + 2 Fe(III)-[cytochrome b5] (rxn54596)